MNXR94673: 11-deoxycortisol intracellular transport

Reaction: 11-deoxycortisol [side 1] = 11-deoxycortisol [side 2]
Mass and charge balanced. Transport between compartments.
Compounds:
- 11-deoxycortisol (MNXM728289; chebi:28324), C21H30O4, charge 0, SMILES C[C@]12CCC(=O)C=C1CC[C@@H]1[C@@H]2CC[C@@]2(C)[C@H]1CC[C@]2(O)C(=O)CO

The same reaction in each source database:
- BiGG 11DOCRTSLtm (11-deoxycortisol intracellular transport): 11docrtsl c [mitochondrion] = 11docrtsl c [cytosol]
- BiGG 11DOCRTSLtr (11-deoxycortisol intracellular transport): 11docrtsl c [endoplasmic reticulum] = 11docrtsl c [cytosol]
- BiGG EX_11docrtsl_e (Exchange of 11-Deoxycortisol): 11docrtsl c [model boundary] = 11docrtsl c [extracellular]
- MetaCyc TRANS-RXN-420: 11-desoxycortisol [inside] => 11-desoxycortisol [outside]
- VMH 11DOCRTSLtm: 11-deoxycortisol [cytosol] => 11-deoxycortisol [mitochondrion]
- VMH 11DOCRTSLtr: 11-deoxycortisol [cytosol] => 11-deoxycortisol [endoplasmic reticulum]
